OmpR regulon
Salmonella enterica subsp. enterica serovar Typhi str. Ty2, CollecTF

Regulator gene: P0AA16

Activated targets (3):
- t2144: site TTGTTAC at NC_004631.1:2208684-2208690, ChIP-Seq, DNA-array expression analysis, Motif-discovery, PMID 23190111; site TGTTACA at NC_004631.1:2208685-2208691, ChIP-Seq, DNA-array expression analysis, Motif-discovery, PMID 23190111; site ATGTAAC at NC_004631.1:2208759-2208765, ChIP-Seq, DNA-array expression analysis, Motif-discovery, PMID 23190111
- t0665: site AGTTAGT at NC_004631.1:750349-750355, ChIP-Seq, DNA-array expression analysis, Motif-discovery, RNA-Seq, PMID 23190111
- t3885: site AGTTAGT at NC_004631.1:4011263-4011269, ChIP-Seq, DNA-array expression analysis, Motif-discovery, RNA-Seq, PMID 23190111; site ACGGCCT at NC_004631.1:4011295-4011301, ChIP-Seq, DNA-array expression analysis, Motif-discovery, RNA-Seq, PMID 23190111; site TTGTAAC at NC_004631.1:4011316-4011322, ChIP-Seq, DNA-array expression analysis, Motif-discovery, RNA-Seq, PMID 23190111; site TGTAACA at NC_004631.1:4011317-4011323, ChIP-Seq, DNA-array expression analysis, Motif-discovery, RNA-Seq, PMID 23190111

Repressed targets (5):
- t0527: site TAGGCCA at NC_004631.1:602085-602091, ChIP-Seq, Motif-discovery, RNA-Seq, PMID 23190111
- t2055: site ATGTAAC at NC_004631.1:2117842-2117848, ChIP-Seq, Motif-discovery, RNA-Seq, PMID 23190111
- t4354: site TGTTACA at NC_004631.1:4507829-4507835, ChIP-Seq, Motif-discovery, RNA-Seq, PMID 23190111; site TGTTAGT at NC_004631.1:4507951-4507957, ChIP-Seq, Motif-discovery, RNA-Seq, PMID 23190111; site CGCTAGA at NC_004631.1:4507995-4508001, ChIP-Seq, Motif-discovery, RNA-Seq, PMID 23190111
- t4357: site ATGTAAC at NC_004631.1:4511433-4511439, ChIP-Seq, Motif-discovery, RNA-Seq, PMID 23190111; site TGTAACA at NC_004631.1:4511434-4511440, ChIP-Seq, Motif-discovery, RNA-Seq, PMID 23190111; site TGTAACA at NC_004631.1:4511480-4511486, ChIP-Seq, Motif-discovery, RNA-Seq, PMID 23190111
- t4004: site TTGTAAC at NC_004631.1:4154806-4154812, ChIP-Seq, DNA-array expression analysis, Motif-discovery, RNA-Seq, PMID 23190111; site TGTAACA at NC_004631.1:4154807-4154813, ChIP-Seq, DNA-array expression analysis, Motif-discovery, RNA-Seq, PMID 23190111
